Ortholog: homogentisate 1,2-dioxygenase
KEGG ortholog K00451
Symbol: HGD, hmgA
EC: 1.13.11.5

[Reactions catalysed]
Homogentisate + Oxygen <=> 4-Maleylacetoacetate (R02519)

[Pathways]
Tyrosine metabolism (map00350)
Styrene degradation (map00643)
Metabolic pathways (map01100)
Microbial metabolism in diverse environments (map01120)

[Modules]
Tyrosine degradation, tyrosine => homogentisate (M00044)

[Diseases]
Alkaptonuria (H00163)

[Functional classification]
Enzymes > 1. Oxidoreductases > 1.13  Acting on single donors with incorporation of molecular oxygen (oxygenases) > 1.13.11  With incorporation of two atoms of oxygen > 1.13.11.5  homogentisate 1,2-dioxygenase

[Genes in model organisms]
Homo sapiens (human): HGD
Mus musculus (house mouse): Hgd
Drosophila melanogaster (fruit fly): hgo
Caenorhabditis elegans (nematode): hgo-1
Arabidopsis thaliana (thale cress): HGO
Rattus norvegicus (rat): Hgd
Danio rerio (zebrafish): hgd
Oryza sativa japonica (Japanese rice): HGO
Pseudomonas aeruginosa PAO1: hmgA

[Cross-references]
COG: COG3508
GO: 0004411

[References]
Granadino B et al. The human homogentisate 1,2-dioxygenase (HGO) gene. Genomics 43:115-22 (1997) PMID:9244427
Arias-Barrau E et al. The homogentisate pathway: a central catabolic pathway involved in the degradation of L-phenylalanine, L-tyrosine, and 3-hydroxyphenylacetate in Pseudomonas putida. J Bacteriol 186:5062-77 (2004) doi:10.1128/JB.186.15.5062-5077.2004
